How CRLF1 promotes HLF formation
CRLF1 Is a Key Regulator in the Ligamentum Flavum Hypertrophy. Zhenyu Zheng, et al. Front Cell Dev Biol. 2020;8:858. PMC7533558, FIGURE 9

Schematic representation of how CRLF1 promotes HLF formation. TGF-β1 can promote the transcription of pro-fibrotic mRNA. CRLF1 signaling is required to regulate the translation of pro-fibrotic factors by activating the ERK pathway. Inhibition of CRLF1 can reduce fibrosis caused by multiple upstream stimuli.

Automatic matches of the figure's words to Homo sapiens gene names (unchecked): IL1B, HLF, CRLF1, SMAD3, MMP2
